Relations between molecules in a Homo sapiens pathway from INOH.
The pairs below are inferred automatically from reactions and complexes. Any citations are for those, not for the pair itself. Where INOH names a whole class, such as kinases, every member is listed, tested or not.

Each of (R)-3-Hydroxy-butanoic acid, Acetoacetic acid is consumed under control of BDH1.
(R)-3-Hydroxy-butanoic acid is used to produce Acetoacetic acid.
Acetoacetic acid is used to produce (R)-3-Hydroxy-butanoic acid.
BDH1 controls production of (R)-3-Hydroxy-butanoic acid, Acetoacetic acid.

Genes (1): BDH1
Small molecules (2): (R)-3-Hydroxy-butanoic acid; Acetoacetic acid

Pathway: NAD+ + (R)-3-Hydroxy-butanoic acid = NADH + Acetoacetic acid ( Butanoate metabolism )